Organism: Histophilus somni (strain 129Pt) (Haemophilus somnus)

Member: Cyclic pyranopterin monophosphate synthase, gene moaC (HS_1030), UniProt Q0I4B6, EC 4.6.1.17
  (8S)-3',8-cyclo-7,8-dihydroguanosine 5'-triphosphate = cyclic pyranopterin phosphate + diphosphate [RHEA:49580]
  Evidence for the pathway: by sequence model

Pathway: molybdopterin biosynthesis (cofactor biosynthesis) in Histophilus somni (strain 129Pt) (Haemophilus somnus).
